Nax cation channel complex, SCN1B-SCN2B variant
Type: complex
Organism: Homo sapiens
Identifier: SIGNOR-C586
Members: SCN7A, SCN2B, SCN1B

Curated causal relations that act on it:
DLG4 (MAGUK scaffold protein DLG4) up-regulates the quantity of Nax cation channel complex, SCN1B-SCN2B variant (complex) by binding.
  Evidence (PMID 25961826; Homo sapiens, neuron): Furthermore, we demonstrated that Nax bound to postsynaptic density protein 95 (PSD95) through its PSD95/Disc-large/ZO-1 (PDZ)-binding motif at the C-terminus in neurons. The interaction between Nax and PSD95 may be involved in promoting the surface expression of Nax channels because the depletion of endogenous PSD95 resulted in a decrease in Nax at the plasma membrane. These results indicated, for the first time, that Nax functions as a [Na+]-sensitive Na channel in neurons as well as in glial cells.

SCN1B (Sodium channel regulatory subunit beta-1) is a component of Nax cation channel complex, SCN1B-SCN2B variant (complex).
  Evidence (PMID 22992729; Homo sapiens, neuron): Voltage-gated Na(+) channels in the brain are composed of a single pore-forming α subunit, one non-covalently linked β subunit (β1 or β3), and one disulfide-linked β subunit (β2 or β4). The final step in Na(+) channel biosynthesis in central neurons is concomitant α-β2 disulfide linkage and insertion into the plasma membrane. Consistent with this, Scn2b (encoding β2) null mice have reduced Na(+) channel cell surface expression in neurons, and action potential conduction is compromised.

SCN2B (Sodium channel regulatory subunit beta-2) is a component of Nax cation channel complex, SCN1B-SCN2B variant (complex).
  Evidence (PMID 22992729; Homo sapiens, neuron): Voltage-gated Na(+) channels in the brain are composed of a single pore-forming α subunit, one non-covalently linked β subunit (β1 or β3), and one disulfide-linked β subunit (β2 or β4). The final step in Na(+) channel biosynthesis in central neurons is concomitant α-β2 disulfide linkage and insertion into the plasma membrane. Consistent with this, Scn2b (encoding β2) null mice have reduced Na(+) channel cell surface expression in neurons, and action potential conduction is compromised.

SCN7A (Sodium channel protein type 7 subunit alpha) is a component of Nax cation channel complex, SCN1B-SCN2B variant (complex).
  Evidence (PMID 22992729; Homo sapiens, neuron): Voltage-gated Na(+) channels in the brain are composed of a single pore-forming α subunit, one non-covalently linked β subunit (β1 or β3), and one disulfide-linked β subunit (β2 or β4). The final step in Na(+) channel biosynthesis in central neurons is concomitant α-β2 disulfide linkage and insertion into the plasma membrane. Consistent with this, Scn2b (encoding β2) null mice have reduced Na(+) channel cell surface expression in neurons, and action potential conduction is compromised.